Kinetic measurements of one enzymatic reaction
Also curated for: Bacillus subtilis EC 4.2.2 Acting on polysaccharides (PMID 17449691).

Reaction: Rhamnogalacturonan I <-> n Disaccharide (SABIO-RK)